# Fosigotifator
KEGG drug group DG03349

[Members]
  D13118  Fosigotifator (USAN/INN)
  D13119  Fosigotifator sodium tromethamine (USAN)
